rabelomycin
Homo sapiens, Comparative Toxicogenomics Database, MeSH C003289

Effects on cell and tissue processes:
- [sodium arsenite affects lactone metabolic process] which results in increased abundance of rabelomycin, in Hep G2 Cells (PMID 38734222)
